Source: MetaCyc pathway diagram

Processes:
1. H2O + glu + NAD+ <=> NADH + 2-oxoglutarate + H+ + ammonium
   catalysed by: glutamate dehydrogenase (NAD-dependent); YDL215C; glutamate dehydrogenase; GdhA; GdhA (needs or is activated by trp, his, arg, cys, lys, asp, ile, gly, tyr, gln, thr, asn, met, phe, ser, leu, val, ala) (inhibited by glutarate, adipate, (S)-malate, NADH, 2-oxoglutarate, succinate, hydroxylamine, glu, fumarate, oxaloacetate, NADP+)
2. 2-oxoglutarate + ala <=> pyruvate + glu
   catalysed by: alanine aminotransferase; alanine transaminase; ALT2; tryptophan aminotransferase [cytoplasm]; alanine aminotransferase (needs or is activated by PLP) (inhibited by p-hydroxymercuribenzoate, Hg2+, hydroxylamine, carboxymethoxylamine); AlaB; AlaC; Aat; ALT1; AlaA
3. NADH + H+ + pyruvate <=> NAD+ + (R)-lactate
   catalysed by: LdhA (needs or is activated by pyruvate, 2-oxobutanoate) (inhibited by ATP, oxamate); 182520; VanH; D-lactate dehydrogenase; LdhD; D-lactate dehydrogenase (inhibited by EDTA, azide, Mg2+, arsenate, 2,4-dinitrophenol, ATP, hydroxylamine)

Pathway name: L-alanine degradation II (to D-lactate)

Identifier: ALACAT2-PWY
